hypothetical protein (PA0498)

Organism: Pseudomonas aeruginosa PAO1
Location: Unknown
General function: cell adhesion

Gene Ontology:
Component: pilus
Process: cell adhesion